Reaction: O2 + 2-Oxoglutarate + 3-Methyluracil in RNA <-> CO2 + Succinate + Formaldehyde + Uracil in RNA (SABIO-RK)

Homo sapiens: mRNA N6-methyladenine demethylase (EC 1.14.11.53), FTO (Q9C0B1). Source: Kinetic analysis of FTO (fat mass and obesity-associated) reveals that it is unlikely to function as a sensor for 2-oxoglutarate (PMID 22435707).
  - O2 + 3-Methyluracil in RNA + 2-Oxoglutarate => Formaldehyde + Uracil in RNA + CO2 + Succinate; rate law Michaelis-Menten; recombinant; pH 7, 25 °C; concentration(3-Methyluracil in RNA) 1e-07 M, concentration(unknown compound) 1e-06 M, Km(2-Oxoglutarate) 2.88e-06 M, concentration(2-Oxoglutarate) 0 to 0.0006 M